Organism: Homo sapiens

Regulation collected from pathway and interaction resources:
Signalling regulators without a cited paper, each activates [this gene product]: AKT1 [PhosphoNetworks, Wang]; GSK3B, MAPKAPK5, STK16 [Wang]
Binding partners, no direction known: LAGE3 [HINT, HuRI, IntAct; PMID 33961781, 32296183]; RPP25 [HINT, HPRD, HuRI, IntAct, SPIKE; PMID 15096576, 29625199, 30454648, 33571640, 33961781, 32296183, 17145710]; RPP25L [HINT, HuRI, IntAct; PMID 33961781, 25416956, 31515488, 32296183]; RPP38 [HINT, HPRD, SPIKE; PMID 33961781, 9630247, 16189514]; SMN1 [HPRD, SPIKE; PMID 14715275, 16189514]

Intercellular roles and location: intracellular

Target: POP7
Identifier: O75817
Protein name: Ribonuclease P protein subunit p20